MNXR189161: UDP-glucosamine 4-epimerase

Reaction: UDP-alpha-D-glucosamine = UDP-alpha-D-galactosamine
Mass and charge balanced.
Compounds:
- UDP-alpha-D-glucosamine (MNXM1104814; chebi:78718), C15H24N3O16P2, charge -1, SMILES [NH3+][C@H]1[C@@H](OP(=O)([O-])OP(=O)([O-])OC[C@H]2O[C@@H](N3C=CC(=O)NC3=O)[C@H](O)[C@@H]2O)O[C@H](CO)[C@@H](O)[C@@H]1O
- UDP-alpha-D-galactosamine (MNXM1104924; chebi:78717), C15H24N3O16P2, charge -1, SMILES [NH3+][C@H]1[C@@H](OP(=O)([O-])OP(=O)([O-])OC[C@H]2O[C@@H](N3C=CC(=O)NC3=O)[C@H](O)[C@@H]2O)O[C@H](CO)[C@H](O)[C@@H]1O
EC numbers: 5.1.3.16 (UDP-glucosamine 4-epimerase)

The same reaction in each source database:
- KEGG R03881 (UDP-glucosamine 4-epimerase): UDP-glucosamine <=> UDP-galactosamine
- MetaCyc UDP-GLUCOSAMINE-EPIMERASE-RXN: UDP-alpha-D-glucosamine = UDP-alpha-D-galactosamine
- Rhea 23492: UDP-alpha-D-glucosamine = UDP-alpha-D-galactosamine
- ModelSEED rxn02737 (UDPglucosamine 4-epimerase; R03881; UDP-glucosamine 4-epimerase): UDP-glucosamine = UDP-galactosamine
